# Alloclamide hydrochloride (JAN)
KEGG drug D01524

## Properties
- Formula: C16H23ClN2O2. HCl
- Exact mass: 346.1215
- Mol weight: 347.28

## Efficacy
- Antitussive

## Classification
- Risk category of Japanese OTC drugs > Second-class OTC drugs > Inorganic and organic chemicals > Alloclamide

## Cross-references
- CAS: 5107-01-7
- PubChem: 7848587
- LigandBox: D01524
- NIKKAJI: J388.839H
